Aminobenzoate degradation in Acinetobacter baumannii ATCC 17978
Subsystem of iACB23LX: Novel high-quality model of A. baumannii ATCC 17978 (BioModels MODEL2309120001), a genome-scale metabolic model of Acinetobacter baumannii ATCC 17978. It holds 4 reactions and 3 genes.

reaction | equation | compartment | EC | gene rule | PMID
Benzaldehyde dehydrogenase | Benzaldehyde + H2O + Nicotinamide adenine dinucleotide ⇌ Benzoate + 2 H+ + Nicotinamide adenine dinucleotide - reduced | cytosol | 1.2.1.28, 1.2.1.29 | - | -
VanillinNAD oxidoreductase | H2O + Nicotinamide adenine dinucleotide + Vanillin → 2 H+ + Nicotinamide adenine dinucleotide - reduced + Vanillate | cytosol | 1.2.1.67 | YP_001084142.1 | -
Vanillateoxygen oxidoreductase  demethylating | H+ + Nicotinamide adenine dinucleotide - reduced + O2 + Vanillate → 3,4-Dihydroxybenzoate + Formaldehyde + H2O + Nicotinamide adenine dinucleotide | cytosol | 1.14.13.82 | YP_001084147.1 and YP_001084148.1 | -
4-hydroxybenzaldehyde dehydrogenase | 4-Hydroxybenzaldehyde + H2O + Nicotinamide adenine dinucleotide ⇌ 4-Hydroxybenzoate + 2 H+ + Nicotinamide adenine dinucleotide - reduced | cytosol | 1.2.1.28, 1.2.1.64 | YP_001084142.1 | -